Pathway: D-alanine degradation
Organism: Burkholderia ambifaria (strain ATCC BAA-244 / DSM 16087 / CCUG 44356 / LMG 19182 / AMMD) (Burkholderia cepacia (strain AMMD))

Class: Amino-acid degradation

Sub-pathway: NH(3) and pyruvate from D-alanine
Step 1 of 1: D-amino acid dehydrogenase, gene dadA (Bamb_0940), UniProt Q0BH74, EC 1.4.99.-
  a D-alpha-amino acid + A + H2O = a 2-oxocarboxylate + AH2 + NH4(+) [RHEA:18125]
  Cofactors: FAD
  Function: Oxidative deamination of D-amino acids.
